EC 2.4.1.260: dolichyl-P-Man:Man7GlcNAc2-PP-dolichol alpha-1,6-mannosyltransferase (BRENDA)
Reaction: dolichyl beta-D-mannosyl phosphate + D-Man-alpha-(1->2)-D-Man-alpha-(1->2)-D-Man-alpha-(1->3)-[D-Man-alpha-(1->2)-D-Man-alpha-(1->3)-D-Man-alpha-(1->6)]-D-Man-beta-(1->4)-D-GlcNAc-beta-(1->4)-D-GlcNAc-diphosphodolichol = D-Man-alpha-(1->2)-D-Man-alpha-(1->2)-D-Man-alpha-(1->3)-[D-Man-alpha-(1->2)-D-Man-alpha-(1->3)-[D-Man-alpha-(1->6)]-D-Man-alpha-(1->6)]-D-Man-beta-(1->4)-D-GlcNAc-beta-(1->4)-D-GlcNAc-diphosphodolichol + dolichyl phosphate
Class: Transferases > Glycosyltransferases > Hexosyltransferases
Synonyms: ALG12, ALG12 alpha1,6mannosyltransferase, ALG12 mannosyltransferase, alpha1-6-mannosyltransferase, Dol-P-Man:Man7GlcNAc2-PP-Dol-alpha1-6-mannosyltransferase, dolichyl-P-Man:Man7GlcNAc2-PP-dolichyl alpha6-mannosyltransferase, dolichyl-P-mannose:Man7GlcNAc2-PP-dolichyl mannosyltransferase, EBS4, TbALG12
KEGG pathways: N-Glycan biosynthesis; Various types of N-glycan biosynthesis
MetaCyc pathways: protein N-glycosylation initial phase (eukaryotic)
BRENDA pathways: dolichyl-diphosphooligosaccharide biosynthesis

Protein in Homo sapiens: ALG12 (Q9BV10) [Chantret 2002, Grubenmann 2002, Sturiale 2019]; studied in [Massarweh 2016]
Function in Homo sapiens: physiological function (generation of a HepG2 cell model of Alg12-congenital disorders of glycosylation by down-regulating dolichyl-P-mannose Man7GlcNAc2-PP-dolichol mannosyltransferase (Alg12), in order to provoke the accumulation of Man7GlcNAc2-PP-dolichol. The accumulation of Man7GlcNAc2-PP-dolichol in ALG12-downregulated cells coincides with the inhibition in cell growth noted between 4 and 8 days posttransfection. In down-regulated cells, brefeldin A provokes Golgi apparatus-endomannosidase trimming of Glc3Man9GlcNAc2-PP dolichol to yield a Man8GlcNAc2-PP-dolichol structure that does not give rise to cytoplasmic Man8GlcNAc2-P. Brefeldin A also strikingly increases oligosaccharyl phosphates derived from mature diphosphodolichol within the endomembrane system without affecting levels of Man7GlcNAc2-PP-dolichol or cytoplasmic Man7GlcNAc2-P) [Massarweh 2016]
Source tissue in Homo sapiens: fibroblast (primary fibroblasts obtained from skin biopsies) [Grubenmann 2002]
Variants in Homo sapiens: F142V (the F142V replacement in hALG12p is the cause of inefficient addition of the eighth mannose residue onto Man7GlcNAc2-PP-dolichol during glycoprotein biosynthesis in a patient with type I congenital disorders of glycosylation. The patient is homozygous for the point mutation that causes an amino acid substitution in a conserved region of dolichyl-P-Man:Man7GlcNAc2-PP-dolichyl alpha6-mannosyltransferase. Skin biopsy fibroblasts from a CDG I patient have a reduced capacity to add the eighth mannose residue onto the lipid-linked oligosaccharide precursor. The fibroblasts of the patient are capable of the direct transfer of Man7GlcNAc2 from dolichol onto protein and that this N-linked structure can be glucosylated by UDP-glucose:glycoprotein glucosyltransferase in the endoplasmic reticulum) [Chantret 2002]; R146Q (congenital disorder of glycosylation type lg is identified in a child presenting with psychomotor retardation, hypotonia, growth retardation, dysmorphic features and anorexia. In the patients fibroblasts, the biosynthetic intermediate GlcNAc2Man7 oligosaccharide is detected both on the lipid carrier dolichyl pyrophosphate and on newly synthesized glycoproteins, pointing to a defect in the dolichyl pyrophosphateGlcNAc2Man7-dependent ALG12 alpha1,6 mannosyltransferase. Analysis of the ALG12 cDNA in the CDG patient revealed compound heterozygosity for two point mutations that result in the amino acid substitutions T67M and R146Q, respectively. The impact of these mutations on ALG12 protein function is investigated in the Saccharomyces cerevisiae alg12 glycosylation mutant by showing that the yeast ALG12 gene bearing the homologous mutations T61M and R161Q and the human mutant ALG12 cDNA alleles fail to normalize the growth defect phenotype of the alg12 yeast model, whereas expression of the normal ALG12 cDNA complements the yeast mutation. The ALG12 mannosyltransferase defect defines a type of congenital disorder of glycosylation, designated CDG-Ig) [Grubenmann 2002]; T67M (congenital disorder of glycosylation type lg is identified in a child presenting with psychomotor retardation, hypotonia, growth retardation, dysmorphic features and anorexia. In the patients fibroblasts, the biosynthetic intermediate GlcNAc2Man7 oligosaccharide is detected both on the lipid carrier dolichyl pyrophosphate and on newly synthesized glycoproteins, pointing to a defect in the dolichyl pyrophosphateGlcNAc2Man7-dependent ALG12 alpha1,6 mannosyltransferase. Analysis of the ALG12 cDNA in the CDG patient revealed compound heterozygosity for two point mutations that result in the amino acid substitutions T67M and R146Q, respectively. The impact of these mutations on ALG12 protein function is investigated in the Saccharomyces cerevisiae alg12 glycosylation mutant by showing that the yeast ALG12 gene bearing the homologous mutations T61M and R161Q and the human mutant ALG12 cDNA alleles fail to normalize the growth defect phenotype of the alg12 yeast model, whereas expression of the normal ALG12 cDNA complements the yeast mutation. The ALG12 mannosyltransferase defect defines a type of congenital disorder of glycosylation, designated CDG-Ig) [Grubenmann 2002]
Cloning in Homo sapiens: expression of the human ALG12 cDNA under the control of the GPD promoter in Dalg12wbp12 yeasts. Growth of Dalg12wbp12 yeasts is restored by expression of this cDNA, thus establishing the function of the corresponding protein. The two mutant ALG12 alleles found in the congenital disorder of glycosylation patient, namely ALG12[T67M] and ALG12[R146Q], do very weakly restore growth to the levels reached with the normal human ALG12 cDNA [Grubenmann 2002]
Application in Homo sapiens: medicine (a patient with heterozygous variants in the ALG12 gene, c.367 G>A (G123R) and c.1439 T>C (L480P), shows serum transferrin with underoccupancy of N-glycosylation sites. Total serum proteins and IgG N-glycans show accumulating amounts of definite high-mannose and hybrid structures. ALG12-congenital disorder of glycosylation displays CDG-I and II defects and it is associated with distinct, abnormal glycosylation of total serum and IgG N-glycans) [Sturiale 2019]
Names used in Homo sapiens: ALG12 [Chantret 2002, Sturiale 2019]; dolichyl-P-Man:Man7GlcNAc2-PP-dolichyl alpha6-mannosyltransferase [Chantret 2002]; dolichyl-P-mannose:Man7GlcNAc2-PP-dolichyl mannosyltransferase [Chantret 2002]; ALG12 alpha1,6mannosyltransferase [Grubenmann 2002]; ALG12 mannosyltransferase [Grubenmann 2002]

Protein in Arabidopsis thaliana: ALG12 (A8MR93) [Hong 2009, Hong 2012, Trempel 2020]
Function in Arabidopsis thaliana: malfunction (loss-of-function mutations in EBS4 results in transfer of incompletely assembled glycans to polypeptides. The complete assembly of the lipid-linked glycans is essential for successful quality control of defective glycoproteins in Arabidopsis) [Hong 2009]; physiological function (overexpression of enzyme in a dwarf mutant, bri1-9, the phenotypes of which are caused by endoplasmic reticulum retention and endoplasmic reticulum-associated degradation of a brassinosteroid receptor, BRASSINOSTEROID-INSENSITIVE 1, and a mutant lacking EBS3 activity, which catalyzes the ER luminal addition of two terminal alpha1,2 mannose residues in assembling the three-branched N-glycan precursor [glucose(Glc)]3(Man)9[N-acetylglucosamine(GlcNAc)]2, adds an alpha1,6-mannose to the truncated N-glycan precursor accumulated in the double mutant, promotes the bri1-9 endoplasmic reticulum-associated degradation, and neutralizes the EBS3 mutant suppressor phenotype) [Hong 2012]
Localisation in Arabidopsis thaliana: plasma membrane [Trempel 2020]
Variants in Arabidopsis thaliana: E38K (the wild-type EBS4 gene but not the mutated EBS4 plasmid carrying the E38K mutation (ebs4-3) is able to complement the yeast DELTAalg12 mutation) [Hong 2009]; R100W (residue R100 is located near the end of the largest luminal loop between the first two predicted transmembrane segments and is absolutely conserved in all known ALG9 enzymes. Mutation suppresses a dwarf mutant, bri1-9, the phenotypes of which are caused by endoplasmic reticulum retention and endoplasmic reticulum-associated degradation of a brassinosteroid receptor, BRASSINOSTEROID-INSENSITIVE 1, BR1. The mutation prevents the Glc3Man9GlcNAc2 assembly and inhibits the endoplasmic reticulum-associated degradation of bri1-9. Overexpression of EBS4 in the R100W bri1-9 mutant, which encodes the Arabidopsis ortholog of the yeast ALG12 catalyzing the ER luminal alpha1,6 Man addition, adds an alpha1,6 Man to the truncated N-glycan precursor accumulated in R100W bri1-9, promotes the bri1-9 endoplasmic reticulum-associated degradation, and neutralizes the R100W suppressor phenotype) [Hong 2012]; T70I (mutation leads to attenuated calcium response to the bacterial flagellin flg22 peptide and several other elicitors. Mutant protein is correctly targeted to the plasma membrane, and several of the receptors expressed in the T70I background are underglycosylated) [Trempel 2020]
Names used in Arabidopsis thaliana: EBS4 [Hong 2009, Hong 2012]; ALG12 [Hong 2012, Trempel 2020]

Protein in Trypanosoma brucei: gene ALG12 [Izquierdo 2012]
Function in Trypanosoma brucei: malfunction (the variant surface glycoprotein sVSG221 synthesized by the ALG12-/- parasites shows different glycosylation patterns to that synthesized by wild-type cells, changes in sVSG221 glycosylation induced by the deletion of the ALG12 gene, overview) [Izquierdo 2012]; physiological function (oligosaccharyltransferase TbSTT3A is able to transfer Man7GlcNAc2 as well as Man5GlcNAc2 to its preferred acidic glycosylation site at residue Asn263 of variant surface protein. In a mutant lacking enzymic activity, i.e. in the absence of Man9GlcNAc2-PP-Dol, oligosaccharyltransferase TbSTT3B transfers both Man7GlcNAc2 and Man5GlcNAc2 to the remaining site at Asn428 of variant surface protein, albeit with low efficiency) [Izquierdo 2012]; physiological function (the TbALG12 gene encodes the alpha1-6-mannosyltransferase that converts Man7GlcNAc2-PP-Dol to Man8GlcNAc2-PP-Dol) [Izquierdo 2012]
Names used in Trypanosoma brucei: ALG12 [Izquierdo 2012]; alpha1-6-mannosyltransferase [Izquierdo 2012]; Dol-P-Man:Man7GlcNAc2-PP-Dol-alpha1-6-mannosyltransferase [Izquierdo 2012]; TbALG12 [Izquierdo 2012]

Protein in Saccharomyces cerevisiae: ALG12 (P53730) [Cipollo 2002]
Natural substrates and products in Saccharomyces cerevisiae: dolichyl beta-D-mannosyl phosphate + D-Man-alpha-(1->2)-D-Man-alpha-(1->2)-D-Man-alpha-(1->3)-[D-Man-alpha-(1->2)-D-Man-alpha-(1->3)-D-Man-alpha-(1->6)]-D-Man-beta-(1->4)-D-GlcNAc-beta-(1->4)-D-GlcNAc-diphosphodolichol -> D-Man-alpha-(1->2)-D-Man-alpha-(1->2)-D-Man-alpha-(1->3)-[D-Man-alpha-(1->2)-D-Man-alpha-(1->3)-[D-Man-alpha-(1->6)]-D-Man-alpha-(1->6)]-D-Man-beta-(1->4)-D-GlcNAc-beta-(1->4)-D-GlcNAc-diphosphodolichol + dolichyl phosphate [Cipollo 2002]
Function in Saccharomyces cerevisiae: malfunction (the alg12 mutant accumulates Manalpha1,2Manalpha1,2Manalpha1,3(Manalpha1,2Manalpha1,3Manalpha1,6)-Manbeta1,4-GlcNAcbeta1-4GlcNAcalpha/beta) [Cipollo 2002]
Names used in Saccharomyces cerevisiae: ALG12 [Cipollo 2002]

References:
[Chantret 2002] Chantret, I.; Dupre, T.; Delenda, C.; Bucher, S.; Dancourt, J.; Barnier, A.; Charollais, A.; Heron, D.; Bader-Meunier, B.; Danos, O.; Seta, N.; Durand, G.; Oriol, R.; Codogno, P.; Moore, S.E.H. Congenital disorders of glycosylation type Ig is defined by a deficiency in dolichyl-P-mannose:Man7GlcNAc2-PP-dolichyl mannosyltransferase (2002), J. Biol. Chem., 277, 25815-25822.
[Grubenmann 2002] Grubenmann, C.E.; Frank, C.G.; Kjaergaard, S.; Berger, E.G.; Aebi, M.; Hennet, T. ALG12 mannosyltransferase defect in congenital disorder of glycosylation type Ig (2002), Hum. Mol. Genet., 11, 2331-2339.
[Cipollo 2002] Cipollo, J.F.; Trimble, R.B. The Saccharomyces cerevisiae alg12delta mutant reveals a role for the middle-arm alpha1,2Man- and upper-arm alpha1,2Manalpha1,6Man-residues of Glc(3)Man(9)GlcNAc(2)-PP-Dol in regulating glycoprotein glycan processing in the endoplasmic reticulum and Golgi apparatus (2002), Glycobiology, 12, 749-762.
[Hong 2009] Hong, Z.; Jin, H.; Fitchette, A.C.; Xia, Y.; Monk, A.M.; Faye, L.; Li, J. Mutations of an alpha1,6 mannosyltransferase inhibit endoplasmic reticulum-associated degradation of defective brassinosteroid receptors in Arabidopsis (2009), Plant Cell, 21, 3792-3802.
[Izquierdo 2012] Izquierdo, L.; Mehlert, A.; Ferguson, M.A. The lipid-linked oligosaccharide donor specificities of Trypanosoma brucei oligosaccharyltransferases (2012), Glycobiology, 22, 696-703.
[Hong 2012] Hong, Z.; Kajiura, H.; Su, W.; Jin, H.; Kimura, A.; Fujiyama, K.; Li, J. Evolutionarily conserved glycan signal to degrade aberrant brassinosteroid receptors in Arabidopsis (2012), Proc. Natl. Acad. Sci. USA, 109, 11437-11442.
[Massarweh 2016] Massarweh, A.; Bosco, M.E.; Iatmanen-Harbi, S.; Tessier, C.; Amana, L.; Busca, P.; Chantret, I.; Gravier-Pelletier, C.; Moore, S.E. Brefeldin A promotes the appearance of oligosaccharyl phosphates (OSP) derived from Glc3Man9GlcNAc2-PP-dolichol within the endomembrane system of HepG2 cells (2016), J. Lipid Res., 57, 1477-1491.
[Trempel 2020] Trempel, F.; Eschen-Lippold, L.; Bauer, N.; Ranf, S.; Westphal, L.; Scheel, D.; Lee, J. A mutation in asparagine-linked glycosylation 12 (ALG12) leads to receptor misglycosylation and attenuated responses to multiple microbial elicitors (2020), FEBS Lett., 2020, 1873-3468 .
[Sturiale 2019] Sturiale, L.; Bianca, S.; Garozzo, D.; Terracciano, A.; Agolini, E.; Messina, A.; Palmigiano, A.; Esposito, F.; Barone, C.; Novelli, A.; Fiumara, A.; Jaeken, J.; Barone, R. ALG12-CDG novel glycophenotype insights endorse the molecular defect (2019), Glycoconj. J., 36, 461-472 .